ModelSEED biochemistry: EC 2.7.8 (part 2 of 3)

262 reactions.

CoA + Myosin light chain <=> Adenosine 3-5-bisphosphate + H+ + ACP
  unnamed reaction, rxn40782; EC 2.7.8.7; MetaCyc ENTDB-RXN, HOLO-ACP-SYNTH-RXN, RXN-15889, RXN-19477; not balanced as written (MI:C:-1/H:1/N:-1/O:-1|CI:1)
L-Serine + CDP-diacylglycerol <=> CMP + H+ + ps_BS
  CDP-diacylglycerol:L-serine 3-phosphatidyltransferase, rxn06044; EC 2.7.8.8; KEGG R01800; BiGG PSSA; also called CDPdiacylglycerol-serine O-phosphatidyltransferase; CDPdiacylglycerol:L-serine 3-O-phosphatidyltransferase
L-Serine + CDP-1,2-didodecanoylglycerol <=> CMP + 2 H+ + phosphatidylserine didodecanoyl
  Phosphatidylserine syntase (n-C12:0), rxn09205; EC 2.7.8.8; BiGG PSSA120
L-Serine + CDP-1,2-ditetradecanoylglycerol <=> CMP + 2 H+ + phosphatidylserine ditetradecanoyl
  Phosphatidylserine syntase (n-C14:0), rxn09206; EC 2.7.8.8; BiGG PSSA140
L-Serine + CDP-1,2-ditetradec-7-enoylglycerol <=> CMP + 2 H+ + phosphatidylserine ditetradec-7-enoyl
  Phosphatidylserine syntase (n-C14:1), rxn09207; EC 2.7.8.8; BiGG PSSA141
L-Serine + CDP-1,2-dihexadecanoylglycerol <=> CMP + 2 H+ + phosphatidylserine dihexadecanoyl
  Phosphatidylserine syntase (n-C16:0), rxn09208; EC 2.7.8.8; BiGG PSSA160
L-Serine + CDP-1,2-dihexadec-9-enoylglycerol <=> CMP + 2 H+ + phosphatidylserine dihexadec-9-enoyl
  Phosphatidylserine syntase (n-C16:1), rxn09209; EC 2.7.8.8; BiGG PSSA161
L-Serine + CDP-1,2-dioctadecanoylglycerol <=> CMP + 2 H+ + phosphatidylserine dioctadecanoyl
  Phosphatidylserine syntase (n-C18:0), rxn09210; EC 2.7.8.8; BiGG PSSA180
L-Serine + CDP-1,2-dioctadec-11-enoylglycerol <=> CMP + 2 H+ + phosphatidylserine dioctadec-11-enoyl
  Phosphatidylserine syntase (n-C18:1), rxn09211; EC 2.7.8.8; BiGG PSSA181
L-Serine + CDP-diacylglycerol <=> CMP + H+ + phosphatidylserine (Ecoli)
  Phosphatidylserine syntase (Ecoli), rxn10111; EC 2.7.8.8; BiGG PSSA_EC
L-Serine + CDP-1,2-diisoheptadecanoylglycerol <=> CMP + 2 H+ + Diisoheptadecanoylphosphatidylserine
  isoheptadecanoyl-CDPdiacylglycerol-serine O-phosphatidyltransferase, rxn10226; EC 2.7.8.8
L-Serine + CDP-1,2-dianteisoheptadecanoylglycerol <=> CMP + 2 H+ + Dianteisoheptadecanoylphosphatidylserine
  anteisoheptadecanoyl-CDPdiacylglycerol-serine O-phosphatidyltransferase, rxn10227; EC 2.7.8.8
L-Serine + CDP-1,2-diisotetradecanoylglycerol <=> CMP + 2 H+ + Diisotetradecanoylphosphatidylserine
  isotetradecanoyl-CDPdiacylglycerol-serine O-phosphatidyltransferase, rxn10228; EC 2.7.8.8
L-Serine + CDP-1,2-diisopentadecanoylglycerol <=> CMP + 2 H+ + Diisopentadecanoylphosphatidylserine
  isopentadecanoyl-CDPdiacylglycerol-serine O-phosphatidyltransferase, rxn10229; EC 2.7.8.8
L-Serine + CDP-1,2-dianteisopentadecanoylglycerol <=> CMP + 2 H+ + Dianteisopentadecanoylphosphatidylserine
  anteisopentadecanoyl-CDPdiacylglycerol-serine O-phosphatidyltransferase, rxn10230; EC 2.7.8.8
L-Serine + CDP-1,2-diisohexadecanoylglycerol <=> CMP + 2 H+ + Diisohexadecanoylphosphatidylserine
  isohexadecanoyl-CDPdiacylglycerol-serine O-phosphatidyltransferase, rxn10231; EC 2.7.8.8
L-Serine + CDP-DiacylglycerolHpspecific <=> CMP + H+ + PhosphatidylserineHpspecific
  PSSA_HP, rxn11002; EC 2.7.8.8; also called PhosphatidylserinesynthaseHpspecific; not balanced as written (CPDFORMERROR)
L-Serine + CDPDIACYLGLYCEROL <=> CMP + H+ + L-1-PHOSPHATIDYL-SERINE
  CDP-diacylglycerol:L-serine 3-sn-phosphatidyltransferase, rxn20569; EC 2.7.8.8; MetaCyc PHOSPHASERSYN-RXN; also called CDP-diacylglycerol-L-serine O-phosphatidyltransferase; CDP-diacylglycerol-serine O-phosphatidyltransferase; CDP-diacylglycerol:L-serine 3-O-phosphatidyltransferase; CDP-diglyceride-L-serine phosphatidyltransferase
L-Serine + CDPDIACYLGLYCEROL <=> CMP + H+ + L-1-PHOSPHATIDYL-SERINE
  CDP-diacylglycerol:L-serine 3-sn-phosphatidyltransferase, rxn20570; EC 2.7.8.8; MetaCyc PHOSPHASERSYN-RXN; also called CDP-diacylglycerol-L-serine O-phosphatidyltransferase; CDP-diacylglycerol-serine O-phosphatidyltransferase; CDP-diacylglycerol:L-serine 3-O-phosphatidyltransferase; CDP-diglyceride-L-serine phosphatidyltransferase; obsolete duplicate of rxn20569
L-Serine + CDP-1,2-dioctadecanoylglycerol <=> CMP + H+ + phosphatidylserine (dioctadecanoyl, n-C18:0)
  CDP-diacylglycerol:L-serine 3-sn-phosphatidyltransferase, rxn37004; EC 2.7.8.8; MetaCyc PHOSPHASERSYN-RXN; also called CDP-diacylglycerol-L-serine O-phosphatidyltransferase; CDP-diacylglycerol-serine O-phosphatidyltransferase; CDP-diacylglycerol:L-serine 3-O-phosphatidyltransferase; CDP-diglyceride-L-serine phosphatidyltransferase
L-Serine + CDP-1,2-dipalmitoylglycerol <=> CMP + H+ + 1,2-dipalmitoyl-phosphatidylserine
  CDP-diacylglycerol:L-serine 3-sn-phosphatidyltransferase, rxn37005; EC 2.7.8.8; MetaCyc PHOSPHASERSYN-RXN; also called CDP-diacylglycerol-L-serine O-phosphatidyltransferase; CDP-diacylglycerol-serine O-phosphatidyltransferase; CDP-diacylglycerol:L-serine 3-O-phosphatidyltransferase; CDP-diglyceride-L-serine phosphatidyltransferase
L-Serine + CDP-1,2-dioctadecanoylglycerol <=> CMP + H+ + phosphatidylserine (dioctadecanoyl, n-C18:0)
  CDP-diacylglycerol:L-serine 3-sn-phosphatidyltransferase, rxn37006; EC 2.7.8.8; MetaCyc PHOSPHASERSYN-RXN; also called CDP-diacylglycerol-L-serine O-phosphatidyltransferase; CDP-diacylglycerol-serine O-phosphatidyltransferase; CDP-diacylglycerol:L-serine 3-O-phosphatidyltransferase; CDP-diglyceride-L-serine phosphatidyltransferase; obsolete duplicate of rxn37004
L-Serine + CDP-1,2-dipalmitoylglycerol <=> CMP + H+ + 1,2-dipalmitoyl-phosphatidylserine
  CDP-diacylglycerol:L-serine 3-sn-phosphatidyltransferase, rxn37007; EC 2.7.8.8; MetaCyc PHOSPHASERSYN-RXN; also called CDP-diacylglycerol-L-serine O-phosphatidyltransferase; CDP-diacylglycerol-serine O-phosphatidyltransferase; CDP-diacylglycerol:L-serine 3-O-phosphatidyltransferase; CDP-diglyceride-L-serine phosphatidyltransferase; obsolete duplicate of rxn37005
GMP => GDP-mannose
  GDP-mannose:phosphomannan mannose phosphotransferase, rxn06533; EC 2.7.8.9; dG'0 -269.4 +/- 1.8 kcal/mol (dGPredictor); MetaCyc 2.7.8.9-RXN; also called GDPmannose:phosphomannan mannosephosphotransferase; phosphomannan mannosephosphotransferase; not balanced as written (MI:C:-6/H:-11/O:-8/P:-1)
GDP-mannose + Phosphomannan <=> H+ + GMP + Phosphomannan mannosephosphate
  GDPmannose:phosphomannan mannosephosphotransferase, rxn11581; EC 2.7.8.9; KEGG R03924
CDPcholine + Sphingoid <=> CMP + H+ + Sphingosyl-phosphocholine
  CDP-choline:sphingosine cholinephosphotransferase, rxn01414; EC 2.7.8.10; KEGG R01929; MetaCyc 2.7.8.10-RXN; Rhea 21224, 21225, 21226, 21227; also called CDP-choline-sphingosine cholinephosphotransferase; CDPcholine:sphingosine cholinephosphotransferase; cytidine diphosphocholine-sphingosine cholinephosphotransferase; phosphorylcholine-sphingosine transferase
L-Inositol + CDP-diacylglycerol <=> CMP + H+ + 1-Phosphatidyl-myo-inositol
  CDP-diacylglycerol:myo-inositol 3-phosphatidyltransferase, rxn06046; EC 2.7.8.11; KEGG R01802; also called CDPdiacylglycerol:myo-inositol 3-phosphatidyltransferase
L-Inositol + CDPDIACYLGLYCEROL <=> CMP + H+ + L-1-phosphatidyl-inositols
  cytidine diphosphoglyceride-inositol phosphatidyltransferase, rxn17715; EC 2.7.8.11; MetaCyc 2.7.8.11-RXN; also called CDP-DG:inositol transferase; CDP-diacylglycerol-inositol 3-phosphatidyltransferase; CDP-diacylglycerol-inositol phosphatidyltransferase; CDP-diacylglycerol:myo-inositol 3-phosphatidyltransferase
L-Inositol + CDPDIACYLGLYCEROL <=> CMP + H+ + L-1-phosphatidyl-inositols
  cytidine diphosphoglyceride-inositol phosphatidyltransferase, rxn17716; EC 2.7.8.11; MetaCyc 2.7.8.11-RXN; also called CDP-DG:inositol transferase; CDP-diacylglycerol-inositol 3-phosphatidyltransferase; CDP-diacylglycerol-inositol phosphatidyltransferase; CDP-diacylglycerol:myo-inositol 3-phosphatidyltransferase; obsolete duplicate of rxn17715, rxn17717, rxn37949
L-Inositol + CDPDIACYLGLYCEROL <=> CMP + H+ + L-1-phosphatidyl-inositols
  cytidine diphosphoglyceride-inositol phosphatidyltransferase, rxn17717; EC 2.7.8.11; MetaCyc 2.7.8.11-RXN; also called CDP-DG:inositol transferase; CDP-diacylglycerol-inositol 3-phosphatidyltransferase; CDP-diacylglycerol-inositol phosphatidyltransferase; CDP-diacylglycerol:myo-inositol 3-phosphatidyltransferase; obsolete duplicate of rxn17715, rxn17716, rxn37949
L-Inositol + CDP-1,2-dipalmitoylglycerol <=> CMP + H+ + dipalmitoyl-L-1-phosphatidyl-inositol
  cytidine diphosphoglyceride-inositol phosphatidyltransferase, rxn35671; EC 2.7.8.11; MetaCyc 2.7.8.11-RXN; also called CDP-DG:inositol transferase; CDP-diacylglycerol-inositol 3-phosphatidyltransferase; CDP-diacylglycerol-inositol phosphatidyltransferase; CDP-diacylglycerol:myo-inositol 3-phosphatidyltransferase
L-Inositol + CDP-1,2-dipalmitoylglycerol <=> CMP + H+ + dipalmitoyl-L-1-phosphatidyl-inositol
  cytidine diphosphoglyceride-inositol phosphatidyltransferase, rxn35672; EC 2.7.8.11; MetaCyc 2.7.8.11-RXN; also called CDP-DG:inositol transferase; CDP-diacylglycerol-inositol 3-phosphatidyltransferase; CDP-diacylglycerol-inositol phosphatidyltransferase; CDP-diacylglycerol:myo-inositol 3-phosphatidyltransferase; obsolete duplicate of rxn35671, rxn35673
L-Inositol + CDP-1,2-dipalmitoylglycerol <=> CMP + H+ + dipalmitoyl-L-1-phosphatidyl-inositol
  cytidine diphosphoglyceride-inositol phosphatidyltransferase, rxn35673; EC 2.7.8.11; MetaCyc 2.7.8.11-RXN; also called CDP-DG:inositol transferase; CDP-diacylglycerol-inositol 3-phosphatidyltransferase; CDP-diacylglycerol-inositol phosphatidyltransferase; CDP-diacylglycerol:myo-inositol 3-phosphatidyltransferase; obsolete duplicate of rxn35671, rxn35672
L-Inositol + CDPDIACYLGLYCEROL <=> CMP + H+ + L-1-phosphatidyl-inositols
  2.7.8.11-RXN.e, rxn37949; EC 2.7.8.11; MetaCyc 2.7.8.11-RXN; also called CDP-DG:inositol transferase; CDP-diacylglycerol-inositol 3-phosphatidyltransferase; CDP-diacylglycerol-inositol phosphatidyltransferase; CDP-diacylglycerol:myo-inositol 3-phosphatidyltransferase; obsolete duplicate of rxn17715, rxn17716, rxn17717
CMP => CDPglycerol
  CDPglycerol:poly(glycerophosphate) glycerophosphotransferase, rxn06566; EC 2.7.8.12; dG'0 -209.6 +/- 1.9 kcal/mol (dGPredictor); KEGG R04042; MetaCyc 2.7.8.12-RXN, TEICHOICSYN4-RXN; also called CDP-glycerol glycerophosphotransferase; CDP-glycerol:poly(glycerophosphate) glycerophosphotransferase; CGPTase; cytidine diphosphoglycerol glycerophosphotransferase; not balanced as written (MI:C:-3/H:-7/O:-5/P:-1)
45 CDPglycerol + N-Acetyl-beta-D-mannosaminyl-1,4-N-acetyl-D- glucosaminyldiphosphoundecaprenol <=> 45 CMP + 45 H+ + Prenol-45n teichoic acid
  CDP-glycerol:poly(glycerophosphate) glycerophosphotransferase, rxn10192; EC 2.7.8.12
24 CDPglycerol + Diglucosyl-1,2 dipalmitoylglycerol <=> 24 CMP + 24 H+ + Palmitoyllipoteichoic acid (n=24), linked, unsubstituted
  palmitoyl-lipoteichoic acid synthesis (n=24), linked, unsubstituted, rxn10289; EC 2.7.8.12
24 CDPglycerol + Diglucosyl-1,2 dimyristoylglycerol <=> 24 CMP + 24 H+ + Myristoyllipoteichoic acid (n=24), linked, unsubstituted
  myristoyl-lipoteichoic acid synthesis (n=24), linked, unsubstituted, rxn10290; EC 2.7.8.12
24 CDPglycerol + Diglucosyl-1,2 distearoylglycerol <=> 24 CMP + 24 H+ + Stearoyllipoteichoic acid (n=24), linked, unsubstituted
  stearoyl-lipoteichoic acid synthesis (n=24), linked, unsubstituted, rxn10291; EC 2.7.8.12
24 CDPglycerol + Diglucosyl-1,2 diisoheptadecanoylglycerol <=> 24 CMP + 24 H+ + Isoheptadecanoyllipoteichoic acid (n=24), linked, unsubstituted
  isoheptadecanoyl-lipoteichoic acid synthesis (n=24), linked, unsubstituted, rxn10292; EC 2.7.8.12
24 CDPglycerol + Diglucosyl-1,2 dianteisoheptadecanoylglycerol <=> 24 CMP + 24 H+ + Anteisoheptadecanoyllipoteichoic acid (n=24), linked, unsubstituted
  anteisoheptadecanoyl-lipoteichoic acid synthesis (n=24), linked, unsubstituted, rxn10293; EC 2.7.8.12
24 CDPglycerol + Diglucosyl-1,2 diisotetradecanoylglycerol <=> 24 CMP + 24 H+ + Isotetradecanoyllipoteichoic acid (n=24), linked, unsubstituted
  isotetradecanoyl-lipoteichoic acid synthesis (n=24), linked, unsubstituted, rxn10294; EC 2.7.8.12
24 CDPglycerol + Diglucosyl-1,2 diisopentadecanoylglycerol <=> 24 CMP + 24 H+ + Isopentadecanoyllipoteichoic acid (n=24), linked, unsubstituted
  isopentadecanoyl-lipoteichoic acid synthesis (n=24), linked, unsubstituted, rxn10295; EC 2.7.8.12
24 CDPglycerol + Diglucosyl-1,2 dianteisopentadecanoylglycerol <=> 24 CMP + 24 H+ + Anteisopentadecanoyllipoteichoic acid (n=24), linked, unsubstituted
  anteisopentadecanoyl-lipoteichoic acid synthesis (n=24), linked, unsubstituted, rxn10296; EC 2.7.8.12
24 CDPglycerol + Diglucosyl-1,2 diisohexadecanoylglycerol <=> 24 CMP + 24 H+ + Isohexadecanoyllipoteichoic acid (n=24), linked, unsubstituted
  isohexadecanoyl-lipoteichoic acid synthesis (n=24), linked, unsubstituted, rxn10297; EC 2.7.8.12
CDPglycerol + prenyl-P-P-GlcNAc-ManNAc-P-Gro <=> CMP + Teichoic-P-Gro
  unnamed reaction, rxn45281; EC 2.7.8.12; MetaCyc TEICHOICSYN4-RXN; not balanced as written (MI:H:-2/R:1|CI:-1)
Undecaprenylphosphate + UDPMurAc(oyl-L-Ala-D-gamma-Glu-L-Lys-D-Ala-D-Ala) <=> UMP + MurAc(oyl-L-Ala-D-gamma-Glu-L-Lys-D-Ala-D-Ala)-diphospho- undecaprenol
  UDPMurAc(oyl-L-Ala-D-gamma-Glu-L-Lys-D-Ala-D-Ala):undecaprenyl-phosphate phospho-N-acetylmuramoyl-pentapeptide-transferase, rxn03903; EC 2.7.8.13; KEGG R05629; BiGG PAPPT2; also called UDPMurAc(oyl-L-Ala-D-gamma-Glu-L-Lys-D-Ala-D-Ala):undecaprenyl-; phosphate phospho-N-acetylmuramoyl-pentapeptide-transferase; phospho-N-acetylmuramoyl-pentapeptide-transferase (gamma-glutamate)
Undecaprenylphosphate + UDP-N-acetylmuramoyl-L-alanyl-D-glutamyl-6-carboxy-L-lysyl-D-alanyl- D-alanine <=> UMP + Undecaprenyl-diphospho-N-acetylmuramoyl-L-alanyl-D-glutamyl-meso-2-6-diaminopimeloyl-D-alanyl-D-alanine
  UDP-N-acetylmuramoyl-L-alanyl-gamma-D-glutamyl-meso-2,6-diaminopimeloyl-D-alanyl-D-alanine:undecaprenyl-phosphate phospho-N-acetylmuramoyl-pentapeptide-transferase, rxn03904; EC 2.7.8.13; KEGG R05630; MetaCyc PHOSNACMURPENTATRANS-RXN; BiGG PAPPT3; also called UDP-N-acetylmuramoyl-L-alanyl-D-glutamyl-meso-2,6-diaminopimelyl-D-alanyl-D-alanine:undecaprenyl-phosphate transferase; phosphate phospho-N-acetylmuramoyl-pentapeptide-transferase; phospho-N-acetylmuramoyl-pentapeptide-transferase (meso-2,6-diaminopimelate); phospho-N-acetylmuramoyl-pentapeptide-transferase-meso-2-6-diaminopimelate
UDP-N-acetylmuramoyl-L-Ala-D-gamma-Glu-6-carboxy-L-Lys-(D-Ala)2 + di-trans,poly-cis-Undecaprenyl phosphate <=> UMP + Undecaprenyl-diphospho-N-acetylmuramoyl-L-alanyl-D-glutamyl-meso-2-6-diaminopimeloyl-D-alanyl-D-alanine
  UDP-N-acetylmuramoyl-L-alanyl-D-glutamyl-meso-2,6-diaminopimelyl-D-alanyl-D-alanine:undecaprenyl-phosphate transferase, rxn20546; EC 2.7.8.13; KEGG R05630; MetaCyc PHOSNACMURPENTATRANS-RXN; Rhea 28386, 28387, 28388, 28389
di-trans,poly-cis-Undecaprenyl phosphate + UDP-Mur2Ac(oyl-L-Ala-g-D-Glu-L-Lys-D-Ala) <=> UMP + N-acetylmuramoyl-L-alanyl-gamma-D-glutamyl-L-lysyl- D-alanyl-diphosphoundecaprenol
  RXN-11347.c, rxn21658; EC 2.7.8.13; MetaCyc RXN-11347
UDPMurAc(oyl-L-Ala-D-gamma-Glu-L-Lys-D-Ala-D-Ala) + di-trans,poly-cis-Undecaprenyl phosphate <=> UMP + N-acetylmuramoyl-L-alanyl-gamma-D-glutamyl-L-lysyl- D-alanyl-D-alanine-diphosphoundecaprenol
  phospho-N-acetylmuramoyl-pentapeptide-transferase, rxn25274; EC 2.7.8.13; MetaCyc RXN-8975; also called MraY transferase; UDP-MurAc(oyl-L-Ala-gamma-D-Glu-L-Lys-D-Ala-D-Ala):undecaprenyl-phosphate phospho-N-acetylmuramoyl-pentapeptide-transferase; UDP-MurNAc-Ala-gammaDGlu-Lys-DAla-DAla:undecaprenylphosphate transferase; UDP-MurNAc-L-Ala-D-gamma-Glu-L-Lys-D-Ala-D-Ala:C55-isoprenoid alcohol transferase
UDPMurAc(oyl-L-Ala-D-gamma-Glu-L-Lys-D-Ala-D-Ala) + di-trans,poly-cis-Undecaprenyl phosphate <=> UMP + N-acetylmuramoyl-L-alanyl-gamma-D-glutamyl-L-lysyl- D-alanyl-D-alanine-diphosphoundecaprenol
  phospho-N-acetylmuramoyl-pentapeptide-transferase, rxn25275; EC 2.7.8.13; MetaCyc RXN-8975; also called MraY transferase; UDP-MurAc(oyl-L-Ala-gamma-D-Glu-L-Lys-D-Ala-D-Ala):undecaprenyl-phosphate phospho-N-acetylmuramoyl-pentapeptide-transferase; UDP-MurNAc-Ala-gammaDGlu-Lys-DAla-DAla:undecaprenylphosphate transferase; UDP-MurNAc-L-Ala-D-gamma-Glu-L-Lys-D-Ala-D-Ala:C55-isoprenoid alcohol transferase; obsolete duplicate of rxn25274, rxn38466
UDP-N-acetylmuramoyl-L-Ala-D-gamma-Glu-6-carboxy-L-Lys-(D-Ala)2 + di-trans,poly-cis-Undecaprenyl phosphate <=> UMP + Undecaprenyl-diphospho-N-acetylmuramoyl-L-alanyl-D-glutamyl-meso-2-6-diaminopimeloyl-D-alanyl-D-alanine
  UDP-N-acetylmuramoyl-L-alanyl-D-glutamyl-meso-2,6-diaminopimelyl-D-alanyl-D-alanine:undecaprenyl-phosphate transferase, rxn38258; EC 2.7.8.13; KEGG R05630; MetaCyc PHOSNACMURPENTATRANS-RXN; Rhea 28386, 28387, 28388, 28389; obsolete duplicate of rxn20546
di-trans,poly-cis-Undecaprenyl phosphate + UDP-Mur2Ac(oyl-L-Ala-g-D-Glu-L-Lys-D-Ala) <=> UMP + N-acetylmuramoyl-L-alanyl-gamma-D-glutamyl-L-lysyl- D-alanyl-diphosphoundecaprenol
  RXN-11347.e, rxn38328; EC 2.7.8.13; MetaCyc RXN-11347; obsolete duplicate of rxn21658
UDPMurAc(oyl-L-Ala-D-gamma-Glu-L-Lys-D-Ala-D-Ala) + di-trans,poly-cis-Undecaprenyl phosphate <=> UMP + N-acetylmuramoyl-L-alanyl-gamma-D-glutamyl-L-lysyl- D-alanyl-D-alanine-diphosphoundecaprenol
  RXN-8975.e, rxn38466; EC 2.7.8.13; MetaCyc RXN-8975; also called MraY transferase; UDP-MurAc(oyl-L-Ala-gamma-D-Glu-L-Lys-D-Ala-D-Ala):undecaprenyl-phosphate phospho-N-acetylmuramoyl-pentapeptide-transferase; UDP-MurNAc-Ala-gammaDGlu-Lys-DAla-DAla:undecaprenylphosphate transferase; UDP-MurNAc-L-Ala-D-gamma-Glu-L-Lys-D-Ala-D-Ala:C55-isoprenoid alcohol transferase; obsolete duplicate of rxn25274, rxn25275
CMP => CDP-ribitol
  CDPribitol:poly(ribitol phosphate) ribitolphosphotransferase, rxn06583; EC 2.7.8.14; dG'0 -238.7 +/- 2.0 kcal/mol (dGPredictor); KEGG R04083; MetaCyc 2.7.8.14-RXN; also called CDP-ribitol ribitolphosphotransferase; CDP-ribitol:poly(ribitol phosphate) ribitolphosphotransferase; poly(ribitol phosphate) synthetase; polyribitol phosphate polymerase; not balanced as written (MI:C:-5/H:-11/O:-7/P:-1)
CDP-ribitol + 4-O-[(2R)-glycerophospho]2-N-acetyl-beta-D-mannosaminyl-(1->4)-N-acetyl-alpha-D-glucosaminyl-diphospho-ditrans,octacis-undecaprenol <=> CMP + H+ + CPD-19303
  unnamed reaction, rxn40523; EC 2.7.8.14; MetaCyc RXN-18380; not balanced as written (MI:C:5/H:9/O:6/P:1/R:1|CI:-1)
UDP-N-acetylglucosamine + Dolichyl phosphate <=> UMP + N-Acetyl-D-glucosaminyldiphosphodolichol
  UDP-N-acetyl-D-glucosamine:dolichyl-phosphate N-acetyl-D-glucosamine phosphotransferase, rxn05916; EC 2.7.8.15; KEGG R01007, R05969
UDP-N-acetylglucosamine + Dolichyl phosphate <=> UMP
  UDP-N-acetyl-D-glucosamine:dolichyl-phosphate N-acetyl-D-glucosamine, rxn07002; EC 2.7.8.15; also called phosphotransferase; not balanced as written (MI:C:-33/H:-57/N:-1/O:-12/P:-2|CI:2)
UDP-N-acetylglucosamine + DOLICHOLP <=> UMP + CPD-190
  dolichol phosphate N-acetylglucosamine-1-phosphotransferase, rxn17718; EC 2.7.8.15; MetaCyc 2.7.8.15-RXN; also called UDP-D-N-acetylglucosamine N-acetylglucosamine 1-phosphate transferase; UDP-GlcNAc:dolichyl-phosphate GlcNAc-1-phosphate transferase; UDP-N-acetyl-D-glucosamine:dolichol phosphate N-acetyl-D-glucosamine-1-phosphate transferase; UDP-N-acetyl-D-glucosamine:dolichyl-phosphate N-acetyl-D-glucosaminephosphotransferase
UDP-N-acetylglucosamine + DOLICHOLP <=> UMP + CPD-190
  dolichol phosphate N-acetylglucosamine-1-phosphotransferase, rxn17719; EC 2.7.8.15; MetaCyc 2.7.8.15-RXN; also called UDP-D-N-acetylglucosamine N-acetylglucosamine 1-phosphate transferase; UDP-GlcNAc:dolichyl-phosphate GlcNAc-1-phosphate transferase; UDP-N-acetyl-D-glucosamine:dolichol phosphate N-acetyl-D-glucosamine-1-phosphate transferase; UDP-N-acetyl-D-glucosamine:dolichyl-phosphate N-acetyl-D-glucosaminephosphotransferase; obsolete duplicate of rxn17718, rxn37950
UDP-N-acetylglucosamine + DOLICHOLP <=> UMP + CPD-190
  2.7.8.15-RXN.e, rxn37950; EC 2.7.8.15; MetaCyc 2.7.8.15-RXN; also called UDP-D-N-acetylglucosamine N-acetylglucosamine 1-phosphate transferase; UDP-GlcNAc:dolichyl-phosphate GlcNAc-1-phosphate transferase; UDP-N-acetyl-D-glucosamine:dolichol phosphate N-acetyl-D-glucosamine-1-phosphate transferase; UDP-N-acetyl-D-glucosamine:dolichyl-phosphate N-acetyl-D-glucosaminephosphotransferase; obsolete duplicate of rxn17718, rxn17719
UDP-N-acetylglucosamine + Lysosomal-enzyme D-mannose <=> H+ + UMP + Lysosomal-enzyme N-acetyl-D-glucosaminyl-phospho-D-mannose
  UDP-N-acetyl-D-glucosamine:lysosomal-enzyme N-acetylglucosaminephosphotransferase, rxn06640; EC 2.7.8.17; KEGG R04291; also called N-acetylglucosaminephosphotransferase; UDP-N-acetyl-D-glucosamine:lysosomal-enzyme
UDP-N-acetylglucosamine + LYSOSOMAL-ENZYME-D-MANNOSE <=> H+ + UMP + LYSOSOMAL-ENZYME-N-ETCETERA-MANNOSE
  UDP-GlcNAc:lysosomal enzyme N-acetylglucosamine-1-phosphotransferase, rxn17720; EC 2.7.8.17; MetaCyc 2.7.8.17-RXN; also called N-acetylglucosaminyl phosphotransferase; N-acetylglucosaminylphosphotransferase; UDP-GlcNAc:glycoprotein N-acetylglucosamine-1-phosphotransferase; UDP-N-acetyl-D-glucosamine:lysosomal-enzyme N-acetylglucosaminephosphotransferase
UDP-N-acetylglucosamine + UDP-galactose <=> H+ + UMP + UDP-N-acetyl-6-(D-galactose-1-phospho)-D-glucosamine
  UDP-galactose:UDP-N-acetyl-D-glucosamine galactose phosphotransferase, rxn00357; EC 2.7.8.18; KEGG R00504; MetaCyc 2.7.8.18-RXN; also called UDP-alpha-D-galactose:UDP-N-acetyl-alpha-D-glucosamine galactose phosphotransferase; UDP-galactose-UDP-N-acetylglucosamine galactose phosphotransferase; UDPgalactose:UDP-N-acetyl-D-glucosamine galactosephosphotransferase; galactose-1-phosphotransferase
UDP-N-acetylglucosamine + UDP-D-galactopyranose <=> H+ + UMP + UDP-N-acetyl-6-(D-galactose-1-phospho)-D-glucosamine
  unnamed reaction, rxn40977; EC 2.7.8.18; MetaCyc 2.7.8.18-RXN; Rhea 22440, 22441, 22442, 22443
UDP-glucose + Glycoprotein D-mannose <=> H+ + UMP + Glycoprotein 6-(D-glucose-1-phospho)-D-mannose
  UDPglucose:glycoprotein-D-mannose glucosephosphotransferase, rxn02918; EC 2.7.8.19; KEGG R04179; MetaCyc 2.7.8.19-RXN; Rhea 20181, 20182, 20183, 20184; also called Glc-phosphotransferase; GlcPTase; UDP-glucose-glycoprotein glucose phosphotransferase; UDP-glucose:glycoprotein glucose-1-phosphotransferase; not balanced as written (MI:C:-28/H:-46/N:-5/O:-17/R:1)
Glycoprotein D-mannose + UDP-GLUCOSE <=> H+ + UMP + Glycoprotein 6-(D-glucose-1-phospho)-D-mannose
  uridine diphosphoglucose-glycoprotein glucose-1-phosphotransferase, rxn17721; EC 2.7.8.19; MetaCyc 2.7.8.19-RXN; also called Glc-phosphotransferase; GlcPTase; UDP-glucose-glycoprotein glucose phosphotransferase; UDP-glucose:glycoprotein glucose-1-phosphotransferase; not balanced as written (MI:C:-28/H:-46/N:-5/O:-17/R:1)
UDP-glucose + b-D-mannosyl-R <=> H+ + UMP + Glycoprotein 6-(D-glucose-1-phospho)-D-mannose
  unnamed reaction, rxn42135; EC 2.7.8.19; MetaCyc 2.7.8.19-RXN; not balanced as written (MI:C:-3/H:-4/N:-1/O:-1/R:-2|CI:-1)
Phosphatidylglycerol + Membrane-derived-oligosaccharide D-glucose <=> 1,2-Diacyl-sn-glycerol + Membrane-derived-oligosaccharide 6-(glycerophospho)-D-glucose
  Phosphatidylglycerol:membrane-derived-oligosaccharide-D-glucose glycerophosphotransferase, rxn06715; EC 2.7.8.20; KEGG R04511; also called Phosphatidylglycerol:membrane-derived-oligosaccharide-D-glucose; glycerophosphotransferase; not balanced as written (CPDFORMERROR)
Phosphatidylglycerol + Diglucosyl-diacylglycerol <=> 1,2-Diacyl-sn-glycerol + Glycerophosphoglycoglycerolipid
  Phosphatidylglycerol:membrane-derived-oligosaccharide-D-glucose glycerophosphotransferase, rxn06850; EC 2.7.8.20; KEGG R05081; also called Phosphatidylglycerol:membrane-derived-oligosaccharide-D-glucose; glycerophosphotransferase
L-1-PHOSPHATIDYL-GLYCEROL + MDO-D-Glucoses <=> 1,2-Diacyl-sn-glycerol + MDO-6-Glycerophospho-D-Glucoses
  phosphatidylglycerol-membrane-oligosaccharide glycerophosphotransferase, rxn20524; EC 2.7.8.20; MetaCyc PGLYCEROLTRANSI-RXN; also called oligosaccharide glycerophosphotransferase; phosphatidylglycerol:membrane-derived-oligosaccharide-D-glucose glycerophosphotransferase; phosphoglycerol transferase; phosphoglycerol transferase I; not balanced as written (MI:C:-6/H:-10/O:-5)
L-1-PHOSPHATIDYL-GLYCEROL + MDO-D-Glucoses <=> 1,2-Diacyl-sn-glycerol + MDO-6-Glycerophospho-D-Glucoses
  phosphatidylglycerol-membrane-oligosaccharide glycerophosphotransferase, rxn20525; EC 2.7.8.20; MetaCyc PGLYCEROLTRANSI-RXN; also called oligosaccharide glycerophosphotransferase; phosphatidylglycerol:membrane-derived-oligosaccharide-D-glucose glycerophosphotransferase; phosphoglycerol transferase; phosphoglycerol transferase I; not balanced as written (MI:C:-6/H:-10/O:-5); obsolete duplicate of rxn20524
L-1-PHOSPHATIDYL-GLYCEROL + MDO-D-Glucoses <=> H+ + 1,2-Diacyl-sn-glycerol + CPD-16400
  unnamed reaction, rxn48318; EC 2.7.8.20; MetaCyc PGLYCEROLTRANSI-RXN
CDPcholine + 1-Alkenyl-2-acylglycerol <=> CMP + H+ + Plasmenylcholine
  CDPcholine:1-alkenyl-2-acylglycerol cholinephosphotransferase, rxn06314; EC 2.7.8.22; KEGG R03110
CDPcholine + 1-ALKENYL-2-ACYLGLYCEROL <=> CMP + H+ + PLASMENYLCHOLINE
  CDP-choline-1-alkenyl-2-acyl-glycerol phosphocholinetransferase, rxn17722; EC 2.7.8.22; MetaCyc 2.7.8.22-RXN; also called 1-alkenyl-2-acylglycerol choline phosphotransferase; CDP-choline:1-alkenyl-2-acylglycerol cholinephosphotransferase
CO2 + (Hydroxyphosphinyl)pyruvate => H+ + Carboxyphosphonoenolpyruvate
  1-Carboxyvinyl carboxyphosphonate phosphorylmutase (decarboxylating), rxn03501; EC 2.7.8.23; KEGG R05165; MetaCyc 2.7.8.23-RXN; Rhea 14045, 14046, 14047, 14048; also called CPEP phosphonomutase; Carboxyphosphonoenolpyruvate phosphonomutase; carboxyvinyl-carboxyphosphonate phosphorylmutase
CO2 + (Hydroxyphosphinyl)pyruvate => H+ + Carboxyphosphonopyruvate
  carboxyphosphonopyruvate carboxy-lyase, rxn14022; EC 2.7.8.23; KEGG R08869; MetaCyc RXN-10828; also called 1-carboxyvinyl carboxyphosphonate phosphorylmutase (decarboxylating)
Carboxyphosphonoenolpyruvate <=> Carboxyphosphonopyruvate
  1-carboxyvinyl carboxyphosphonate phosphorylmutase, rxn14060; EC 2.7.8.23; KEGG R08868; MetaCyc RXN-10827; also called carboxyvinyl-carboxyphosphonate phosphorylmutase
Choline + CDP-diacylglycerol <=> CMP + H+ + Lecithin
  CDP-diacylglycerol:choline O-phosphatidyltransferase, rxn06971; EC 2.7.8.24; KEGG R05794
Choline + CDPDIACYLGLYCEROL <=> CMP + H+ + Lecithin
  phosphatidylcholine synthase, rxn17723; EC 2.7.8.24; MetaCyc 2.7.8.24-RXN; also called CDP-diacylglycerol:choline O-phosphatidyltransferase; CDP-diglyceride-choline O-phosphatidyltransferase
Choline + CDPDIACYLGLYCEROL <=> CMP + H+
  unnamed reaction, rxn40612; EC 2.7.8.24; MetaCyc 2.7.8.24-RXN; not balanced as written (MI:C:-10/H:-18/N:-1/O:-8/P:-1/R:-2)
alpha-Ribazole + Adenosylcobinamide-GDP <=> 2 H+ + GMP + Calomide
  R05223, rxn03538; EC 2.7.8.26; KEGG R05223; MetaCyc COBALAMINSYN-RXN; BiGG ADOCBLS, COBPS; also called Adenosylcobalamin 5'-phosphate synthase; CobS; adenosylcobinamide-GDP ribazoletransferase; adenosylcobinamide-GDP:alpha-ribazole ribazoletransferase; not balanced as written (MI:-:1/H:1)
alpha-Ribazole 5'-phosphate + Adenosylcobinamide-GDP <=> 2 H+ + GMP + adenosylcobalamin 5'-phosphate
  CobS, rxn19319; EC 2.7.8.26; MetaCyc COBALAMIN5PSYN-RXN; Rhea 23560, 23561, 23562, 23563; also called adenosylcobinamide-GDP ribazoletransferase; adenosylcobinamide-GDP:alpha-ribazole ribazoletransferase; cobalamin (5'-phosphate) synthase; cobalamin synthase; not balanced as written (MI:-:3/H:1)
alpha-Ribazole 5'-phosphate + Adenosylcobinamide-GDP <=> 2 H+ + GMP + adenosylcobalamin 5'-phosphate
  CobS, rxn19320; EC 2.7.8.26; MetaCyc COBALAMIN5PSYN-RXN; Rhea 23560, 23561, 23562, 23563; also called adenosylcobinamide-GDP ribazoletransferase; adenosylcobinamide-GDP:alpha-ribazole ribazoletransferase; cobalamin (5'-phosphate) synthase; cobalamin synthase; not balanced as written (MI:-:3/H:1); obsolete duplicate of rxn19319
alpha-Ribazole + Adenosylcobinamide-GDP <=> 2 H+ + GMP + Calomide
  CobS, rxn19321; EC 2.7.8.26; KEGG R05223; MetaCyc COBALAMINSYN-RXN; BiGG ADOCBLS, COBPS; also called Adenosylcobalamin 5'-phosphate synthase; adenosylcobinamide-GDP ribazoletransferase; adenosylcobinamide-GDP:alpha-ribazole ribazoletransferase; cobalamin (5'-phosphate) synthase; not balanced as written (MI:-:1/H:1); obsolete duplicate of rxn03538, rxn19322
alpha-Ribazole + Adenosylcobinamide-GDP <=> 2 H+ + GMP + Calomide
  CobS, rxn19322; EC 2.7.8.26; KEGG R05223; MetaCyc COBALAMINSYN-RXN; BiGG ADOCBLS, COBPS; also called Adenosylcobalamin 5'-phosphate synthase; adenosylcobinamide-GDP ribazoletransferase; adenosylcobinamide-GDP:alpha-ribazole ribazoletransferase; cobalamin (5'-phosphate) synthase; not balanced as written (MI:-:1/H:1); obsolete duplicate of rxn03538, rxn19321